Lipoarabinomannan (LAM) biosynthesis
KEGG reference pathway map00571
Class: Metabolism > Glycan biosynthesis and metabolism

Lipoarabinomannan (LAM), as well as structurally related lipomannan (LM) and phosphatidylinositol mannosides (PIMs), are major glycolipids found on the mycobacterial cell wall. LAM is synthesized from phosphatidylinositol (PI) and in a biochemical pathway of PI => PIMs => LM =>LAM. Structually, LAM and LM are an extension of PIMs containing an alpha1,6-linked mannan core with alpha1,2-monomannose side chains. The mannan core of LAM is in turn arabinosylated by a linear alpha1,5-linked Araf backbone, punctutated by alpha1,3-linked branching. LAM can be substituted by several capping motifs, which determine the ability of LAM to modulate the immune response through the interaction with different receptors containing C-type lectins (map04625). It has been shown that the immunomodulatory properties of LAM and related glycolipids contribute to the survival of Mycobacteriaum tuberculosis, the causative agent of tuberculosis (map05152).

## Reactions
- Tetraacylated phosphatidyl-myo-inositol dimannoside => Tetraacylated phosphatidyl-myo-inositol trimannoside. Reaction R11995: GDP-D-mannose + Tetraacylated phosphatidyl-myo-inositol dimannoside <=> GDP + Tetraacylated phosphatidyl-myo-inositol trimannoside [EC 2.4.1.-]. Catalysed by alpha-1,6-mannosyltransferase (pimC, K14335).
- beta-D-Mannosylphosphodecaprenol + Triacylated phosphatidyl-myo-inositol tetramannoside => Triacylated phosphatidyl-myo-inositol pentamannoside. Reaction R11997: beta-D-Mannosylphosphodecaprenol + Triacylated phosphatidyl-myo-inositol tetramannoside <=> Decaprenol phosphate + Triacylated phosphatidyl-myo-inositol pentamannoside [EC 2.4.1.-]. Catalysed by alpha-1,2-mannosyltransferase (pimE, K13669).
- beta-D-Mannosylphosphodecaprenol + Tetraacylated phosphatidyl-myo-inositol tetramannoside => Tetraacylated phosphatidyl-myo-inositol pentamannoside. Reaction R11998: beta-D-Mannosylphosphodecaprenol + Tetraacylated phosphatidyl-myo-inositol tetramannoside <=> Decaprenol phosphate + Tetraacylated phosphatidyl-myo-inositol pentamannoside [EC 2.4.1.-]. Catalysed by alpha-1,2-mannosyltransferase (pimE, K13669).
- GDP-D-mannose + 1-Phosphatidyl-D-myo-inositol => Phosphatidyl-myo-inositol monomannoside. Reaction R12038: GDP-D-mannose + 1-Phosphatidyl-D-myo-inositol <=> GDP + Phosphatidyl-myo-inositol monomannoside [EC 2.4.1.345]. Catalysed by phosphatidyl-myo-inositol alpha-mannosyltransferase (pimA, K08256).
- Phosphatidyl-myo-inositol monomannoside => Triacylated phosphatidyl-myo-inositol monomannoside. Reaction R12039: Acyl-CoA + Phosphatidyl-myo-inositol monomannoside <=> CoA + Triacylated phosphatidyl-myo-inositol monomannoside [EC 2.3.1.265]. Catalysed by phosphatidylinositol dimannoside acyltransferase (ptfP1, K22311).
- Triacylated phosphatidyl-myo-inositol monomannoside => Triacylated phosphatidyl-myo-inositol dimannoside. Reaction R12041: GDP-D-mannose + Triacylated phosphatidyl-myo-inositol monomannoside <=> GDP + Triacylated phosphatidyl-myo-inositol dimannoside [EC 2.4.1.346]. Catalysed by phosphatidyl-myo-inositol dimannoside synthase (pimB, K13668).
- Triacylated phosphatidyl-myo-inositol dimannoside => Triacylated phosphatidyl-myo-inositol trimannoside. Reaction R11994: GDP-D-mannose + Triacylated phosphatidyl-myo-inositol dimannoside <=> GDP + Triacylated phosphatidyl-myo-inositol trimannoside [EC 2.4.1.-]. Catalysed by alpha-1,6-mannosyltransferase (pimC, K14335).
- Phosphatidyl-myo-inositol monomannoside => Phosphatidyl-myo-inositol dimannoside. Reaction R12040: GDP-D-mannose + Phosphatidyl-myo-inositol monomannoside <=> GDP + Phosphatidyl-myo-inositol dimannoside [EC 2.4.1.346]. Catalysed by phosphatidyl-myo-inositol dimannoside synthase (pimB, K13668).
- Phosphatidyl-myo-inositol dimannoside => Triacylated phosphatidyl-myo-inositol dimannoside. Reaction R12042: Acyl-CoA + Phosphatidyl-myo-inositol dimannoside <=> CoA + Triacylated phosphatidyl-myo-inositol dimannoside [EC 2.3.1.265]. Catalysed by phosphatidylinositol dimannoside acyltransferase (ptfP1, K22311).

## Other orthologs on the map
- arabinosyltransferase C (embC, K11387) [EC 2.4.2.-]
- alpha-1,2-mannosyltransferase (K13671) [EC 2.4.1.-]
- arabinofuranosyltransferase (aftB, K13687) [EC 2.4.2.-]
- alpha-1,6-mannosyltransferase (mptA, K14337) [EC 2.4.1.-]
- alpha-1,6-mannosyltransferase (mptB, K14339) [EC 2.4.1.-]
- mannosyltransferase (K14340) [EC 2.4.1.-]
- arabinofuranan 3-O-arabinosyltransferase (aftC, K16647) [EC 2.4.2.47]
- arabinofuranan 3-O-arabinosyltransferase (aftD, K16648) [EC 2.4.2.-]
- methylthioxylose transferase (mtxT, K23176)

## Other compounds on the map
- Lipomannan (G13101)
- Triacylated phosphatidyl-myo-inositol hexamannoside (G13106)
- Tetraacylated phosphatidyl-myo-inositol hexamannoside (G13112)
- Lipoarabinomannan (G13114)
- Mannose-capped lipoarabinomannan (G13115)
- Phospho-myo-inositol-capped LAM (G13116)
- (Araf)17 (Man)10 (acyl)2 (Ino-P)1 (G13117)

## Related pathways
- Glycerophospholipid metabolism (map00564)
- C-type lectin receptor signaling pathway (map04625)
- Tuberculosis (map05152)

## References
- Jankute M et al. Genetics of Mycobacterial Arabinogalactan and Lipoarabinomannan Assembly. Microbiol Spectr 2:MGM2-0013-2013 (2014) doi:10.1128/microbiolspec.MGM2-0013-2013
- Morita YS et al. Biosynthesis of mycobacterial phosphatidylinositol mannosides. Biochem J 378:589-97 (2004) doi:10.1042/BJ20031372
- Jankute M et al. Assembly of the Mycobacterial Cell Wall. Annu Rev Microbiol 69:405-23 (2015) doi:10.1146/annurev-micro-091014-104121
- Guerin ME et al. Molecular basis of phosphatidyl-myo-inositol mannoside biosynthesis and regulation in mycobacteria. J Biol Chem 285:33577-83 (2010) doi:10.1074/jbc.R110.168328
- Briken V et al. Mycobacterial lipoarabinomannan and related lipoglycans: from biogenesis to modulation of the immune response. Mol Microbiol 53:391-403 (2004) doi:10.1111/j.1365-2958.2004.04183.x
- Alderwick LJ et al. Structure, function and biosynthesis of the Mycobacterium tuberculosis cell wall: arabinogalactan and lipoarabinomannan assembly with a view to discovering new drug targets. Biochem Soc Trans 35:1325-8 (2007) doi:10.1042/BST0351325
- Mishra AK et al. Lipoarabinomannan and related glycoconjugates: structure, biogenesis and role in Mycobacterium tuberculosis physiology and host-pathogen interaction. FEMS Microbiol Rev 35:1126-57 (2011) doi:10.1111/j.1574-6976.2011.00276.x
- Morita YS et al. PimE is a polyprenol-phosphate-mannose-dependent mannosyltransferase that transfers the fifth mannose of phosphatidylinositol mannoside in mycobacteria. J Biol Chem 281:25143-55 (2006) doi:10.1074/jbc.M604214200
- Batt SM et al. Acceptor substrate discrimination in phosphatidyl-myo-inositol mannoside synthesis: structural and mutational analysis of mannosyltransferase Corynebacterium glutamicum PimB'. J Biol Chem 285:37741-52 (2010) doi:10.1074/jbc.M110.165407
- Boonyarattanakalin S et al. Chemical synthesis of all phosphatidylinositol mannoside (PIM) glycans from Mycobacterium tuberculosis. J Am Chem Soc 130:16791-9 (2008) doi:10.1021/ja806283e
- Guerardel Y et al. Structural study of lipomannan and lipoarabinomannan from Mycobacterium chelonae. Presence of unusual components with alpha 1,3-mannopyranose side chains. J Biol Chem 277:30635-48 (2002) doi:10.1074/jbc.M204398200
- PubMed ids linked to this entry: 12063260, 14627436, 15228522, 16803893, 17956343, 19049470, 20801880, 20843801, 21521247, 26104198, 26488279
